An enzyme

[Reaction]
cis-3-phenylcyclohexa-3,5-diene-1,2-diol + NAD+ = biphenyl-2,3-diol + NADH + H+

[Reactions in KEGG]
cis-2,3-Dihydro-2,3-dihydroxy-4'-chlorobiphenyl + NAD+ <=> 2,3-Dihydroxy-4'-chlorobiphenyl + NADH + H+ (R05241)
cis-2,3-Dihydro-2,3-dihydroxybiphenyl + NAD+ <=> Biphenyl-2,3-diol + NADH + H+ (R05239)

[Substrates]
cis-3-phenylcyclohexa-3,5-diene-1,2-diol; NAD+

[Products]
biphenyl-2,3-diol; NADH; H+

[Pathways]
Dioxin degradation (map00621)
Metabolic pathways (map01100)
Microbial metabolism in diverse environments (map01120)

This enzyme is cis-2,3-dihydrobiphenyl-2,3-diol dehydrogenase.
EC 1.3.1.56
Class: Oxidoreductases > Acting on the CH-CH group of donors > With NAD+ or NADP+ as acceptor
Systematic name: cis-3-phenylcyclohexa-3,5-diene-1,2-diol:NAD+ oxidoreductase
Also called: 2,3-dihydro-2,3-dihydroxybiphenyl dehydrogenase

[Comment]
Catalyses the second step in the biphenyl degradation pathway in bacteria.

[Orthologs]
cis-2,3-dihydrobiphenyl-2,3-diol dehydrogenase (bphB, K08690)

[History]
EC 1.3.1.56 created 2000

[References]
Sylvestre M et al. Characterization of active recombinant 2,3-dihydro-2,3-dihydroxybiphenyl dehydrogenase from Comamonas testosteroni B-356 and sequence of the encoding gene (bphB). Appl Environ Microbiol 62:2710-5 (1996) PMID:8702262
Fukuda M et al. Identification of the bphA and bphB genes of Pseudomonas sp. strains KKS102 involved in degradation of biphenyl and polychlorinated biphenyls. Biochem Biophys Res Commun 202:850-6 (1994) PMID:8048958
Hofer B et al. Genetic analysis of a Pseudomonas locus encoding a pathway for biphenyl/polychlorinated biphenyl degradation. Gene 130:47-55 (1993) PMID:8344527
